Reaction: an exposed unphosphorylated, (alpha-1,6)-branched malto-oligosaccharide tail on amylopectin + D-maltose = an exposed unphosphorylated, unbranched malto-oligosaccharide tail on amylopectin + H2O
Not balanced or not checked.
Compounds:
- an exposed unphosphorylated, (alpha-1,6)-branched malto-oligosaccharide tail on amylopectin (MNXM10831; metacycM:Branched-Unphos-Amylopectin-Tails)
- D-maltose (MNXM1106000; chebi:17306), C12H22O11, charge 0, SMILES OC[C@H]1O[C@H](O[C@H]2[C@H](O)[C@@H](O)C(O)O[C@@H]2CO)[C@H](O)[C@@H](O)[C@@H]1O
- an exposed unphosphorylated, unbranched malto-oligosaccharide tail on amylopectin (MNXM7205; metacycM:CPD-13198)
- H2O (WATER; mnx:WATER), H2O, charge 0, SMILES [H]O[H]

The same reaction in each source database:
- ModelSEED: H2O + CPD-13198 = Maltose + Branched-Unphos-Amylopectin-Tails

Names: RXN-12279.c; RXN-12279.d
EC numbers: 3.2.1.-
Source identifiers: ModelSEED rxn22741, ModelSEED rxn22742
MetaNetX MNXR176357
